Anticipated regulatory network for the biosynthesis of isoflavonoids in C
Genome-Wide Identification of the bHLH Gene Family in Callerya speciosa Reveals Its Potential Role in the Regulation of Isoflavonoid Biosynthesis. Liuping Chen, et al. Int J Mol Sci. 2024 Nov;25(22). PMC11593548, F6

The anticipated regulatory network for the biosynthesis of isoflavonoids in C. speciosa. (a) A condensed illustration of the biosynthetic pathway of isoflavonoids. PAL, C4H, 4CL, CHS, CHI, IFS, HID, I’3H, IFR, and VR represent genes encoding phenylalanine ammonia lyase, cinnamic acid 4-hydroxylase, 4-coumarate-CoA ligase, chalcone synthase, chalcone isomerase, 2-hydroxyisoflavanone synthase, 2-hydroxyisoflavanone dehydratase, isoflavone 3′-hydroxylases, isoflavone reductase, and vestitone reductase, respectively. The gene expression levels in different plant parts are denoted by cubes arranged in the order of root, stem, leaf, flower, and seed, with the magnitude shown as log10 (FPKM). Change in color from blue to red represents low to high expression level. (b) The predicted regulatory network of the nine CsbHLH genes and six metabolites. (c) Analysis of promoters associated with genes involved in isoflavonoid biosynthesis. 2000 bp upstream of the initiation codon promoter sequences were analyzed for each gene. DNA binding sites were identified using PlantPAN 3.0. (d) The predicted regulatory network among CsMYB36, the nine CsbHLH genes, and eight structural genes involved in the (iso)flavonoid biosynthetic pathway

Candidate Homo sapiens genes, from OCR of the figure and alias matching: LYST, PAM, LRIT1, SHCBP1, UBXN11, ADCY1, ADCY2, ADCY3, ADCY4, ADCY5, ADCY6, ADCY7, ADCY8, ADCY9, ADCY10, GJB2, CACFD1, MBS1, PPP1R12A
